The 10 TMS Integral Membrane Protein (10-IMP) Family (TC 9.B.147)
============================================================

Transporter Classification Database family. Class 9: Incompletely Characterized Transport Systems; subclass 9.B: Putative transport proteins.

Little is known about members of the 10-IMP family except that they are of about 300 - 400 aas in length and usually, but not always, have 10 putative TMSs. Some members with 8 or 12 putative TMSs have been reported. None appears to have been functionally characterized, and CDD says 'No putative domains have been detected'. However the 10-IMP family is quite large with many members from diverse bacterial phyla.